Organism: Homo sapiens
Source: CollecTRI2
Regulator class: candidate transcription cofactor
Content: signed links from curated resources and from text mining of abstracts (ExTRI2); counts in brackets are statements of an increase or a decrease

Activated targets (10):
- NCS1 (neuronal calcium sensor 1): ExTRI2; PMID 30352948
- SLC6A3 (solute carrier family 6 member 3): ExTRI2; PMID 23396150
- GABRA1 (gamma-aminobutyric acid type A receptor subunit alpha1): ExTRI2 (2 up, 0 down); PMID 19477223
- SYVN1 (synoviolin 1): ExTRI2; PMID 20160352
- RGS4 (regulator of G protein signaling 4): ExTRI2; PMID 22028430
- ATP1A1 (ATPase Na+/K+ transporting subunit alpha 1): ExTRI2; PMID 17947299
- INS (insulin): ExTRI2 (7 up, 1 down); PMID 32060407, 30054673, 19330314, 24227685, 30846969, 18568334
- AVP (arginine vasopressin): ExTRI2; PMID 33666833
- GPR162 (G protein-coupled receptor 162): ExTRI2; PMID 19477223
- MLIP (muscular LMNA interacting protein): ExTRI2; PMID 23035048

Repressed targets (12):
- PCSK1N (proprotein convertase subtilisin/kexin type 1 inhibitor): ExTRI2; PMID 26379490
- GABRA2 (gamma-aminobutyric acid type A receptor subunit alpha2): ExTRI2 (2 up, 1 down); PMID 25725334, 19477223
- ADM (adrenomedullin): ExTRI2; PMID 31989791
- DDIT3 (DNA damage inducible transcript 3): ExTRI2 (0 up, 3 down); PMID 32219690, 32060407, 24694561
- ATF6 (activating transcription factor 6): ExTRI2 (0 up, 4 down); PMID 20160352, 28271591
- DBP (D-box binding PAR bZIP transcription factor): ExTRI2; PMID 28389215
- HSPA5 (heat shock protein family A (Hsp70) member 5): ExTRI2, GOA (0 up, 3 down); PMID 20160352, 33666833, 28271591, 24694561
- PECAM1 (platelet and endothelial cell adhesion molecule 1): ExTRI2; PMID 9627959
- DNAJC3 (DnaJ heat shock protein family (Hsp40) member C3): GOA; PMID 20160352
- PCSK2 (proprotein convertase subtilisin/kexin type 2): ExTRI2; PMID 26379490
- CDKN1A (cyclin dependent kinase inhibitor 1A): ExTRI2 (1 up, 1 down); PMID 16571599, 23035048
- IGF1 (insulin like growth factor 1): ExTRI2; PMID 19293327

Targets with no sign in the literature, given a positive sign by the database's default rules (3):
- MAPT (microtubule associated protein tau): ExTRI2; PMID 35389045
- PPARD (peroxisome proliferator activated receptor delta): ExTRI2; PMID 24799886
- HSP90B1 (heat shock protein 90 beta family member 1): ExTRI2; PMID 24694561

Regulator: WFS1 (wolframin ER transmembrane glycoprotein)
